PIK3R2 (phosphoinositide-3-kinase, regulatory subunit 2 (beta))
Signalling relations curated in SPIKE. Organism: Homo sapiens.

Member of: RhoGAPs (family); PI3K - p85 (family)
Upstream: MIR126 inhibits (-) PIK3R2. Luciferase activity assay [Guo 2008, PMID 18663744]
Upstream: JAK1 activates (+) PIK3R2 by phosphorylation [Migone 1998, PMID 9774657]
Upstream: IL2RG activates (+) PIK3R2 by phosphorylation [Tsujino 1999, PMID 10421845]
Upstream: FYN activates (+) PIK3R2 by phosphorylation [Karnitz 1994, PMID 7515100]
Upstream: LCK activates (+) PIK3R2 by phosphorylation [Taichman 1993, PMID 8397196]
Downstream: PIK3R2 activates (+) RAC1 by indirect [Innocenti 2003, PMID 12515821]
Interacts with: CBL [PMID 9461587]; ERBB3 [PMID 16273093]; TEC [PMID 9178903]; SYK (Y2H) [PMID 15536084]; FYN (IP) [PMID 1652056, 16713569]; ALK (Y2H) [PMID 17145710]; ERBB2 [PMID 16273093]; ERBB4 [PMID 16729043]; BECN1 (IP) [PMID 16713569]; ICOS [PMID 16217039]; CD28 [PMID 8146197]; PTPN11 [PMID 9660791]; EGFR [PMID 16273093, 19531499]; FGFR1 (Y2H) [PMID 15117958]; HCK (Y2H) [PMID 17145710]; GAB2 [PMID 9973481]; CTLA4 [PMID 9880255]; IRS1 [PMID 7499365]; YWHAB [PMID 15324660]; KIT [PMID 10022833]; GNL3 (IP) [PMID 16963558]; GRB2 (Y2H) [PMID 20936779]